MNXR205382: reaction in the MetaNetX namespace

Reaction: (5Z)-tetradecenoyl-CoA + (S)-carnitine = Tetradecenoylcarnitine(9) + CoA
Mass and charge balanced.
Compounds:
- (5Z)-tetradecenoyl-CoA (MNXM1101197; chebi:84650), C35H56N7O17P3S, charge -4, SMILES CCCCCCCC/C=C\CCCC(=O)SCCNC(=O)CCNC(=O)[C@H](O)C(C)(C)COP(=O)([O-])OP(=O)([O-])OC[C@H]1O[C@@H](N2C=NC3=C2N=CN=C3N)[C@H](O)[C@@H]1OP(=O)([O-])[O-]
- (S)-carnitine (MNXM1105736; chebi:11060), C7H15NO3, charge 0, SMILES C[N+](C)(C)C[C@@H](O)CC(=O)[O-]
- Tetradecenoylcarnitine(9) (MNXM1560548; vmhM:M02976), C21H39NO4, charge 0, SMILES CCCCC=CCCCCCCCC(=O)OC(CC(=O)[O-])C[N+](C)(C)C
- CoA (MNXM727276; chebi:57287), C21H32N7O16P3S, charge -4, SMILES CC(C)(COP(=O)([O-])OP(=O)([O-])OC[C@H]1O[C@@H](N2C=NC3=C2N=CN=C3N)[C@H](O)[C@@H]1OP(=O)([O-])[O-])[C@@H](O)C(=O)NCCC(=O)NCCS

The same reaction in each source database:
- VMH HMR_2620: L-Carnitine + 5Z-tetradecenoyl-CoA => Coenzyme A + Tetradecenoylcarnitine(9)
- VMH HMR_2622: L-Carnitine + 5Z-tetradecenoyl-CoA => Coenzyme A + Tetradecenoylcarnitine(9)
- VMH HMR_2798: L-Carnitine + 5Z-tetradecenoyl-CoA => Coenzyme A + Tetradecenoylcarnitine(9)
